sudoxicam
Homo sapiens, Comparative Toxicogenomics Database, MeSH C100301

Interactions in context:
- CYP2C19 protein results in increased metabolism of and results in increased susceptibility to sudoxicam (PMID 33253783)
- [CYP2C19 protein results in increased metabolism of and results in increased susceptibility to sudoxicam] which results in increased chemical synthesis of Glyoxal (PMID 33253783)
- CYP2C8 protein results in increased metabolism of and results in increased susceptibility to sudoxicam (PMID 33253783)
- [CYP2C8 protein results in increased metabolism of and results in increased susceptibility to sudoxicam] which results in increased chemical synthesis of Glyoxal (PMID 33253783)
- CYP3A4 protein results in increased metabolism of and results in increased susceptibility to sudoxicam (PMID 33253783)
- [CYP3A4 protein results in increased metabolism of and results in increased susceptibility to sudoxicam] which results in increased chemical synthesis of Glyoxal (PMID 33253783)

Effects on cell and tissue processes:
- [1-aminobenzotriazole results in decreased xenobiotic metabolic process] which results in decreased metabolism of sudoxicam, in Sf9 Cells (PMID 33253783)
- [[1-aminobenzotriazole results in decreased xenobiotic metabolic process] which results in decreased metabolism of sudoxicam] which results in decreased chemical synthesis of Glyoxal, in Sf9 Cells (PMID 33253783)
- [alpha-naphthoflavone results in increased xenobiotic metabolic process] which results in increased metabolism of sudoxicam, in Sf9 Cells (PMID 33253783)
- [[alpha-naphthoflavone results in increased xenobiotic metabolic process] which results in increased metabolism of sudoxicam] which results in increased chemical synthesis of Glyoxal, in Sf9 Cells (PMID 33253783)
- [Fomepizole results in decreased xenobiotic metabolic process] which results in decreased metabolism of sudoxicam, in Sf9 Cells (PMID 33253783)
- [[Fomepizole results in decreased xenobiotic metabolic process] which results in decreased metabolism of sudoxicam] which results in decreased chemical synthesis of Glyoxal, in Sf9 Cells (PMID 33253783)
- [montelukast results in decreased xenobiotic metabolic process] which results in decreased metabolism of sudoxicam, in Sf9 Cells (PMID 33253783)
- [[montelukast results in decreased xenobiotic metabolic process] which results in decreased metabolism of sudoxicam] which results in decreased chemical synthesis of Glyoxal, in Sf9 Cells (PMID 33253783)
- [N-3-benzylnirvanol results in decreased xenobiotic metabolic process] which results in decreased metabolism of sudoxicam, in Sf9 Cells (PMID 33253783)
- [[N-3-benzylnirvanol results in decreased xenobiotic metabolic process] which results in decreased metabolism of sudoxicam] which results in decreased chemical synthesis of Glyoxal, in Sf9 Cells (PMID 33253783)
- [Quinidine results in decreased xenobiotic metabolic process] which results in decreased metabolism of sudoxicam, in Sf9 Cells (PMID 33253783)
- [[Quinidine results in decreased xenobiotic metabolic process] which results in decreased metabolism of sudoxicam] which results in decreased chemical synthesis of Glyoxal, in Sf9 Cells (PMID 33253783)
- [Ticlopidine results in decreased xenobiotic metabolic process] which results in decreased metabolism of sudoxicam, in Sf9 Cells (PMID 33253783)
- [[Ticlopidine results in decreased xenobiotic metabolic process] which results in decreased metabolism of sudoxicam] which results in decreased chemical synthesis of Glyoxal, in Sf9 Cells (PMID 33253783)
